Curated chemical-gene interactions, Comparative Toxicogenomics Database
Organism: Homo sapiens

Interactions in context:
- [Formaldehyde co-treated with the compound co-treated with benzyloxycarbonylleucyl-leucyl-leucine aldehyde] affects the folding of EPAS1 protein (PMID 35504338)
- [the compound co-treated with benzyloxycarbonylleucyl-leucyl-leucine aldehyde] affects the folding of EPAS1 protein (PMID 35504338)
- the compound inhibits the reaction [Acetaldehyde results in decreased expression of EPAS1 protein] (PMID 35504338)
- the compound results in increased expression of and results in increased hydroxylation of EPAS1 protein (PMID 35504338)
- [Formaldehyde co-treated with the compound co-treated with benzyloxycarbonylleucyl-leucyl-leucine aldehyde] affects the folding of HIF1A protein (PMID 35504338)
- [the compound co-treated with benzyloxycarbonylleucyl-leucyl-leucine aldehyde] affects the folding of HIF1A protein (PMID 35504338)
- the compound inhibits the reaction [Acetaldehyde results in decreased expression of HIF1A protein] (PMID 35504338)
- the compound results in increased expression of and results in increased hydroxylation of HIF1A protein (PMID 35504338)

Compound: VH298 (MeSH C000628165)
